# C1b-C1x:O2b+*-*+C1y:C2b-C1y; C2b-C1y:*-C1x:C1b+C2c-C1x+C1z; C2b-C1y:*-O2b:C1b+C2c-C1x+C1z; C2c-C1z:*-C1z:C1a+C1a+C2b-C1a+C1a+C1y; C2c-C1z:*-C1z:C1a+C1b+C2b-C1a+C1x+C1y; O2b-O2b:C1b+*-*+C1y:P1b-P1b
KEGG reaction class RC00636 (atom-type changes at the reaction centre, the different atoms and the matched atoms)

Substrate-product pairs
- Geranyl diphosphate / (+)-Bornyl diphosphate
- Geranyl diphosphate / (-)-Bornyl diphosphate

Reactions
- (+)-Bornyl diphosphate <=> Geranyl diphosphate (R02007)
- Geranyl diphosphate <=> (-)-Bornyl diphosphate (R10509)

Pathways
- Monoterpenoid biosynthesis (rn00902)
- Metabolic pathways (rn01100)
- Biosynthesis of secondary metabolites (rn01110)

Orthologs
- bornyl diphosphate synthase [EC:5.5.1.8] (K15098)
